EC 1.3.8.17: dehydro coenzyme F420 reductase (BRENDA)
Reaction: oxidized coenzyme F420-0 + FMN = dehydro coenzyme F420-0 + FMNH2
Class: Oxidoreductases > Acting on the CH-CH group of donors > With a flavin as acceptor
Synonyms: bifunctional F420 biosynthesis protein FbiB, BQ2027_MB3290, FbiB, mftC, mycofactocin maturase, WP_052294161
MetaCyc pathways: factor 420 biosynthesis II (mycobacteria)

Bashiri, G.; Rehan, A.; Sreebhavan, S.; Baker, H.; Baker, E.; Squire, C. Elongation of the poly-gamma-glutamate tail of F420 requires both domains of the F420 gamma-glutamyl ligase (FbiB) of Mycobacterium tuberculosis (2016), J. Biol. Chem., 291, 6882-6894 .
Organisms: Mycobacterium tuberculosis, Mycobacterium tuberculosis H37Rv
Protein: fbiB (P9WP79) (cf. EC 6.3.2.31, EC 6.3.2.34) [Mycobacterium tuberculosis, Mycobacterium tuberculosis H37Rv]
Function: physiological function (FbiB produces cofactor F420 with predominantly 5-7 L-glutamate residues in the poly-gamma-glutamate tail, reactions of EC 6.3.2.31 and 6.3.2.34. The N-terminal domain of FbiB is homologous to CofE with an annotated gamma-glutamyl ligase activity, whereas the C-terminal domain has sequence similarity to an FMN-dependent family of nitroreductase enzymes. Communication between the two domains is critical for full gamma-glutamyl ligase activity) [Mycobacterium tuberculosis]
Crystal structure: structures of the C-terminal domain of FbiB in apo-, F420-0-, and FMN-bound states, displaying distinct sites for F420-0 and FMN ligands that partially overlap [Mycobacterium tuberculosis]

Bashiri, G.; Antoney, J.; Jirgis, E.NM.; Shah, M.V.; Ney, B.; Copp, J.; Stuteley, S.M.; Sreebhavan, S.; Palmer, B.; Middleditch, M.; Tokuriki, N.; Greening, C.; Scott, C.; Baker, E.N.; Jackson, C.J. A revised biosynthetic pathway for the cofactor F420 in prokaryotes (2019), Nat. Commun., 10, 1558 .
Organisms: Mycolicibacterium smegmatis, Mycolicibacterium smegmatis ATCC 700084
Protein: fbiD (A0QUZ4) (cf. EC 2.7.7.105, EC 6.3.2.31, and EC 6.3.2.34) [Mycolicibacterium smegmatis, Mycolicibacterium smegmatis ATCC 700084]
Substrates and products: oxidized coenzyme F420-0 + FMN -> dehydro coenzyme F420-0 + FMNH2 [Mycolicibacterium smegmatis, Mycolicibacterium smegmatis ATCC 700084]
Function: physiological function (guanylyltransferase FbiD accepts phosphoenolpyruvate, leading to the formation of intermediate dehydro-F420-0. The C-terminal domain of FbiB then utilizes FMNH2 to reduce dehydro-F420-0, which produces mature F420 species when combined with the gamma-glutamyl ligase activity of the N-terminal domain. FbiB also catalyzes the activities of EC 6.3.2.31, coenzyme F420-0:L-glutamate ligase, and EC 6.3.2.34, coenzyme F420-1:gamma-L-glutamate ligase. Expression of genes FbiABCD is sufficient to produce F420 in Escherichia coli) [Mycolicibacterium smegmatis]
Crystal structure: apoenzyme and in complex with phosphoenolpyruvate, to 1.99 and 2.18 A resolution, respectively [Mycolicibacterium smegmatis]

Braga, D.; Hasan, M.; Kroeber, T.; Last, D.; Lackner, G. Redox coenzyme F420 biosynthesis in thermomicrobia involves reduction by stand-alone nitroreductase superfamily enzymes (2020), Appl. Environ. Microbiol., 86, e00457 .
Organisms: Thermomicrobium roseum
Substrates and products: dehydro coenzyme F420-0 + FMNH2 -> oxidized coenzyme F420-0 + FMN
Function: physiological function (F420 biosynthesis in Thermomicrobia proceeds via dehydro F420, which is reduced by a free-standing FMN-dependent nitroreductase (DF420 reductase) that is distantly related to the C-terminal domain of FbiB)
Cloning: expression in Escherichia coli
Names used: WP_052294161 (locus name)

Ayikpoe, R.; Ngendahimana, T.; Langton, M.; Bonitatibus, S.; Walker, L.; Eaton, S.; Eaton, G.; Pandelia, M.; Elliott, S.; Latham, J. Spectroscopic and electrochemical characterization of the mycofactocin biosynthetic protein, MftC, provides insight into its redox flipping mechanism (2019), Biochemistry, 58, 940-950 .
Organisms: Mycobacterium ulcerans, Mycobacterium ulcerans Agy99
Protein: mftC (A0PM49) (cf. EC 4.1.99.6) [Mycobacterium ulcerans, Mycobacterium ulcerans Agy99]
Substrates and products: C-terminal [mycofactocin precursor peptide MftA]-glycyl-L-valyl-L-tyrosine + S-adenosyl-L-methionine -> C-terminal [mycofactocin precursor peptide MftA]-glycyl-L-valyl-4-[2-aminoethenyl]phenol + CO2 + 5'-deoxyadenosine + L-methionine [Mycobacterium ulcerans, Mycobacterium ulcerans Agy99]; enzyme additionally displays the activity of EC 4.1.99.26, 3-amino-5-[(4-hydroxyphenyl)methyl]-4,4-dimethylpyrrolidin-2-one synthase, forming a 3-amino-5-[(4-hydroxyphenyl) methyl]-4,4-dimethyl-2-pyrrolidinone moiety , i.e. MftA* [Mycobacterium ulcerans, Mycobacterium ulcerans Agy99]
Cofactors: S-adenosyl-L-methionine (residues Cys30, 34, and 37 are the radical S-adenosylmethionine ligands) [Mycobacterium ulcerans]; [4Fe-4S]-center (MftC binds a radical S-adenosylmethionine [4Fe-4S] cluster and two auxiliary [4Fe-4S] clusters that are required for MftA modification. Presence of S-adenosylmethionine and MftA affects the environments of the radical S-adenosylmethionine and Aux I cluster whereas the Aux II cluster is unaffected by the substrates. All three cluster are required for cataylsis) [Mycobacterium ulcerans]
Variants: C251A (insoluble) [Mycobacterium ulcerans]; C269A (auxiliary [4Fe-4S] cluster I mutant, capable of catalyzing the reductive cleavage of SAM to form dAdo but incapable of converting MftA to MftA* or MftA**) [Mycobacterium ulcerans]; C269A/C323A (insoluble) [Mycobacterium ulcerans]; C30A/C34A/C37A (insoluble) [Mycobacterium ulcerans]; C30A/C37A (radical S-adenosylmethionine mutant, can neither cleave SAM nor modify MftA) [Mycobacterium ulcerans]; C310A/C341A (auxiliary [4Fe-4S] cluster II mutant, capable of catalyzing the reductive cleavage of SAM to form dAdo, incapable of converting MftA to MftA* or MftA**) [Mycobacterium ulcerans]; C323A (auxiliary [4Fe-4S] cluster I mutant, capable of catalyzing the reductive cleavage of SAM to form dAdo, incapable of converting MftA to MftA* or MftA**) [Mycobacterium ulcerans]; systematical replacement of Cys residues by Ala. The RS KO could neither cleave SAM nor modify MftA, consistent with the successful knockout of the RS cluster. Activity assays for Aux I and Aux II KO's also provided insightful results. Both Aux I and Aux II KO's were capable of catalyzing the reductive cleavage of SAM to form dAdo (Figure 3A), suggesting that the RS cluster remained intact and in an active conformation in the mutated proteins. However, when assayed against MftA, both Aux I and Aux II KO's were incapable of converting MftA to MftA* or MftA** [Mycobacterium ulcerans]
Names used: mftC [Mycobacterium ulcerans]; mycofactocin maturase [Mycobacterium ulcerans]

Choi, K.; Bair, T.; Bae, Y.; Daniels, L. Use of transposon Tn5367 mutagenesis and a nitroimidazopyran-based selection system to demonstrate a requirement for fbiA and fbiB in coenzyme F420 biosynthesis by Mycobacterium bovis BCG (2001), J. Bacteriol., 183, 7058-7066 .
Organisms: Mycobacterium tuberculosis variant bovis, Mycobacterium tuberculosis variant bovis ATCC BAA-935
Protein: fbiB (Q7TWV3) (cf. EC 6.3.2.31, EC 6.3.2.34) [Mycobacterium tuberculosis variant bovis, Mycobacterium tuberculosis variant bovis ATCC BAA-935]
Function: physiological function (both genes fbiA and fbiB are essential for normal coenzyme F420-5,6 production. fbiA and fbiB constitute an operon. Very low levels of fbiB mRNA are produced by the fbiA mutant) [Mycobacterium tuberculosis variant bovis]
Names used: bifunctional F420 biosynthesis protein FbiB [Mycobacterium tuberculosis variant bovis]; BQ2027_MB3290 [Mycobacterium tuberculosis variant bovis]; FbiB [Mycobacterium tuberculosis variant bovis]